znf574 (ZFIN:ZDB-GENE-100922-259)
GO-CAM causal activity model. Organism: Danio rerio.

Annotated activities:
- znf574 acts causally upstream of or within definitive hemopoiesis [mutant phenotype: PMID 21228005]